(S)-(2E,6E,10E)-epoxygeranylgeranyl-triacetate lactone = sartorypyrone F
Rhea reaction RHEA:80871

Left side:
- (S)-(2E,6E,10E)-epoxygeranylgeranyl-triacetate lactone [(S)-2-trans,6-trans,10-trans-epoxygeranylgeranyl-triacetate lactone]: CHEBI:231738; formula C26H38O4, charge 0; SMILES C/C(=C\CC/C(C)=C/Cc1c(O)cc(C)oc1=O)CC/C=C(\C)CC[C@@H]1OC1(C)C
Right side:
- sartorypyrone F: CHEBI:231739; formula C26H38O4, charge 0; SMILES C=C1CC[C@H]2C(C)(C)[C@@H](O)CC[C@]2(C)[C@H]1CC/C(C)=C/Cc1c(O)cc(C)oc1=O
Reaction SMILES (left to right): CC1=CC(O)=C(C/C=C(\C)CC/C=C(\C)CC/C=C(\C)CC[C@@H]2OC2(C)C)C(=O)O1>>[H][C@]1(O)CC[C@]2(C)[C@@]([H])(CC/C(C)=C/CC3=C(O)C=C(C)OC3=O)C(=C)CC[C@@]2([H])C1(C)C
Status: approved, chemically balanced.

Enzymes curated in Swiss-Prot (1 proteins, 1 organisms):
- Aspergillus fumigatus (strain ATCC MYA-4609 / CBS 101355 / FGSC A1100 / Af293) (Neosartorya fumigata): spyD, Terpene cyclase spyD (Q4WBI3; physiological direction left-to-right; experimental; PMID:37860661)

Literature: PMID:37860661
